Arabidopsis thaliana: enzymatic reactions outside pathways, EC 1.11

Source: AraCyc

Reactions:
- 2 glutathione + an organic hydroperoxide => glutathione disulfide + H2O + an alcohol (EC 1.11.1.27; RXN-20693)
   enzyme: Peroxiredoxin Q, chloroplastic, encoded by AT3G26060
   enzyme: 2-Cys peroxiredoxin BAS1-like, chloroplastic, encoded by AT5G06290
   enzyme: 2-Cys peroxiredoxin BAS1, chloroplastic, encoded by AT3G11630
- 2,2'-azino-bis-(3-ethylbenzothiazoline-6-sulfonate) + hydrogen peroxide + H+ => 2,2'-azino-bis-(3-ethylbenzothiazoline-6-sulfonate) radical cation + H2O (EC 1.11.1; RXN-12364)
   enzyme: laccase, encoded by LAC4 (AT2G38080); evidence: PMID 21447792. Note: LAC4 appears to have laccase activity based on enzyme assays performed using lac4 mutants and the model substrate ABTS [PMID 21447792]. Laccase activity is typically associated with EC 1.10.3.2. The role of this enzyme in planta is still under investigation. LAC4 transcripts are expressed in Arabidopsis interfascicular fibers and vascular bundles where this enzyme may play a role in the oxidoreductase reactions required for the polymerization of lignin monomers (see monolignol glucosides biosynthesis). The potential role of this enzyme in lignin biosynthesis is further supported by the observation that lac4 mutants have reduced lignin levels [PMID 21447792].
   enzyme: laccase, encoded by LAC17 (AT5G60020); evidence: PMID 21447792. Note: LAC17 appears to have laccase activity based on enzyme assays performed using lac17 mutants and the model substrate ABTS [PMID 21447792]. Laccase activity is typically associated with EC 1.10.3.2. The role of this enzyme in planta is still under investigation. LAC17 transcripts are expressed in Arabidopsis interfascicular fibers where this enzyme may play a role in the oxidoreductase reactions required for the polymerization of lignin monomers (see monolignol glucosides biosynthesis). Notably, lac17 mutants appear to have a reduced deposition of G lignin units [PMID 21447792].
- a reduced thioredoxin + an organic hydroperoxide => an oxidized thioredoxin + H2O + an alcohol (EC 1.11.1.24; 1.11.1.15-RXN)
   enzyme: Peroxiredoxin-2F, mitochondrial, encoded by AT3G06050
   enzyme: peroxiredoxin, encoded by AT3G26060, AT5G06290, AT3G11630
   enzyme: thioredoxin-dependent peroxiredoxin, encoded by AT2G31570, AT1G63460, AT1G65980, AT1G48130
- an organic hydroperoxide + NADH + H+ => an alcohol + H2O + NAD+ (EC 1.11.1.26; R4-RXN)
   enzyme: Peroxiredoxin Q, chloroplastic, encoded by AT3G26060
   enzyme: 2-Cys peroxiredoxin BAS1-like, chloroplastic, encoded by AT5G06290
   enzyme: 2-Cys peroxiredoxin BAS1, chloroplastic, encoded by AT3G11630
- an organic molecule + an organic hydroperoxide => 2 alcohol (EC 1.11.2.3; RXN-11819)
   enzyme: plant seed peroxygenase, encoded by AT1G23240, AT2G33380, AT4G26740, AT1G70680, AT5G55240, AT5G29560, AT1G23250, AT1G70670
- H+ + hydrogen peroxide + L-ascorbate <=> 2 H2O + dehydroascorbate (EC 1.11.1.11; L-ASCORBATE-PEROXIDASE-RXN)
   enzyme: L-ascorbate peroxidase, encoded by AT3G09640
   enzyme: L-ascorbate peroxidase, encoded by APX1 (AT1G07890); located in cytosol. Note: The APX1 ascorbate peroxidase is predicted to be a cytosolic enzyme that plays a crucial role in reducing hydrogen peroxide levels in Arabidopsis leaves [PMID 12694594, 15608336]. In general, ascorbate peroxidases produce the monodehydroascorbate radical radical, but this can undergo spontaneous disproportionation to produce dehydroascorbate.
- a reduced glutaredoxin + an organic hydroperoxide => an oxidized glutaredoxin + H2O + an alcohol (EC 1.11.1.25; RXN-20687)
   enzyme: glutaredoxin-dependent peroxiredoxin, encoded by AT4G10740, AT3G22421, AT1G65980, AT1G65970, AT1G65990, AT1G60740, AT3G52960
   enzyme: Peroxiredoxin-2F, mitochondrial, encoded by AT3G06050
- 2 L-ascorbate + hydrogen peroxide => L-ascorbate + dehydroascorbate + 2 H2O (EC 1.11.1.11; RXN-12440; spontaneous)
   enzyme: L-ascorbate peroxidase, encoded by AT4G35970, AT4G35000, AT4G32320, AT4G08390, AT4G09010, AT1G77490
   enzyme: L-ascorbate peroxidase 2, cytosolic, encoded by AT3G09640
   enzyme: L-ascorbate peroxidase 1, cytosolic, encoded by APX1 (AT1G07890); located in cytosol. Note: The APX1 ascorbate peroxidase is predicted to be a cytosolic enzyme that plays a crucial role in reducing hydrogen peroxide levels in Arabidopsis leaves [PMID 12694594, 15608336]. In general, ascorbate peroxidases produce the monodehydroascorbate radical radical, but this can undergo spontaneous disproportionation to produce dehydroascorbate.
- 2 phenolic donor + hydrogen peroxide => 2 phenoxyl radical of a phenolic donor + 2 H2O (EC 1.11.1.7; PEROXID-RXN)
   enzyme: peroxidase, encoded by AT2G18980, AT3G03670, AT4G16270, AT3G06050, AT3G42570, AT4G36430, AT3G17070, AT2G41480, AT5G19880, AT1G30870, AT4G08780, AT1G05240, AT5G58390, AT5G24070, AT4G31760, AT4G33420, AT1G14550, AT5G39580, AT1G35720, AT1G77100, AT5G64100, AT1G44970, AT4G37520, AT4G08770, AT5G66390, AT5G19890, AT1G34510, AT5G67400, AT5G15180, AT3G21770, AT4G30170, AT5G06730, AT1G49570, AT2G18150, AT4G17690, AT1G14540, AT1G05260, AT3G50990, AT2G37130, AT3G49960, AT3G49110, AT1G71695, AT2G38390, AT2G38380, AT5G05340, AT1G68850, AT4G37530, AT5G06720, AT4G26010, AT2G43480, AT2G18140, AT5G17820, AT5G42180, AT2G39040, AT4G21960, AT5G40150, AT2G35380, AT3G32980, AT4G11290, AT5G64120, AT5G14130, AT3G28200, AT4G25980, AT2G34060, AT2G22420, AT3G49120, AT4G33870, AT5G51890, AT5G58400, AT3G01190, AT5G64110, AT5G22410, AT2G24800, AT1G05250, AT1G24110
   enzyme: Purple acid phosphatase 17, encoded by AT3G17790
   enzyme: Peroxidase 65, encoded by AT5G47000
- a reduced thioredoxin + an organic hydroperoxide => an oxidized thioredoxin + H2O + an alcohol (EC 1.11.1.24; RXN-22617)
   enzyme: Peroxiredoxin-2F, mitochondrial, encoded by AT3G06050
   enzyme: Peroxiredoxin Q, chloroplastic, encoded by AT3G26060
   enzyme: thioredoxin-dependent peroxiredoxin, encoded by AT2G31570, AT1G63460, AT1G65980, AT1G48130
   enzyme: 2-Cys peroxiredoxin BAS1-like, chloroplastic, encoded by AT5G06290
   enzyme: 2-Cys peroxiredoxin BAS1, chloroplastic, encoded by AT3G11630
